TPP regulon
Staphylococcus capitis SK14, RegPrecise 3

Biological process: Thiamine biosynthesis
Effector: Thiamine pyrophosphate
Regulator family: RF00059
Regulog: TPP - Staphylococcaceae
Regulator type: RNA regulatory element
Size: 12 genes in 4 operons
Method: comparative genomics reconstruction; positions are relative to the first gene's start codon

Regulated operons:
- ykoE-ykoD-ykoC. Element: GGACGCACTAGGGGT... at -188 (score 74.2). Genes: ykoE (STACA0001_2287): Substrate-specific component YkoE of thiamin-regulated ECF transporter for HydroxyMethylPyrimidine; ykoD (STACA0001_2288): Duplicated ATPase component YkoD of energizing module of thiamin-regulated ECF transporter for HydroxyMethylPyrimidine; ykoC (STACA0001_2289): Transmembrane component YkoC of energizing module of thiamin-regulated ECF transporter for HydroxyMethylPyrimidine.
- oarX. Element: ATTTACACTAGGGGT... at -193 (score 69.9). Genes: oarX (STACA0001_0474): Thiamin-related 3-oxoacyl-[acyl-carrier protein] reductase OarX.
- tenA-thiD-thiM-thiE. Element: TATTAACTACTAGGG... at -177 (score 76.9). Genes: tenA (STACA0001_0798): 4-amino-5-aminomethyl-2-methylpyrimidine hydrolase TenA; thiD (STACA0001_0797): Phosphomethylpyrimidine kinase (EC 2.7.4.7); thiM (STACA0001_0796): Hydroxyethylthiazole kinase (EC 2.7.1.50); thiE (STACA0001_0795): Thiamin-phosphate pyrophosphorylase (EC 2.5.1.3).
- thiE-thiO-thiG-thiF. Element: ATCAATCCACTGGAA... at -189 (score 84.5). Genes: thiE (STACA0001_1001): Thiamin-phosphate pyrophosphorylase (EC 2.5.1.3); thiO (STACA0001_1000): Glycine oxidase ThiO (EC 1.4.3.19); thiG (STACA0001_0998): Thiazole synthase; thiF (STACA0001_0997): Sulfur carrier protein adenylyltransferase ThiF.
